Metabolic impairment
Key event 2403, AOP-Wiki

Level of organisation: Cellular

Part of:
- Calcineurin inhibitor induced nephrotoxicity leading to kidney failure (AOP 622, as key event)